and (B), Signaling pathway and mechanism of chemotactic responses to attractant (Att) and repellent (Rep) in bacteria and archaea
Microcompartments and Protein Machines in Prokaryotes. Milton H. Saier. J Mol Microbiol Biotechnol. ;23(0):10.1159/000351625. PMC3832201, F7

(A) and (B), Signaling pathway and mechanism of chemotactic responses to attractant (Att) and repellent (Rep) in bacteria and archaea. The model is based largely on studies with E. coli methylated chemotaxis proteins (MCPs). For explanations, see the text. CheW (W): signal transduction protein connecting the MCP signal generation with the CheA (A) sensor kinase to control its activity. CheA phosphorylates CheY (Y), and CheY phosphorylation determines the direction of flagellar rotation during activation by binding to the basal region of the flagellum, FliM(NFG). CheR (R) is the methylating S-adenosyl methionine:MCP methyltransferase while CheB (B) is the MCP methylesterase, both involved in adaptation (see also ) [see ; for reviews and comparative analyses]. CheB is phosphorylated, and thereby activated, by CheA in a slow step. CheB catalyzes deamidation, converting certain glutamines (Gln) to glutamates (Glu) so they can be methylated by CheR. Minus Att, weaker interactions are observed between intersubunit periplasmic domains and intersubunit cytoplasmic domains as compared with when Att is present. Subunit exchange occurs – Att but not + Att. Almost all amino acid replacements in TMS1 → CCW; i.e., weaker TM1:TM2 interactions, stronger intersubunit interactions, and poorer signaling. Intrasubunit movements (TM1 relative to TM2) may initiate signaling, i.e., Att binding → relative displacement of the two TMs in the membrane. CheZ is a CheY-P phosphatase. (C) Schematized view of the structure of an MCP. (D) Proposed “piston” mechanism to explain the responses of an MCP to attractant (Att➂) binding and glutamate methylation (methylated glutamates, ▲). See text for details.
